Regulator: WT1 (WT1 transcription factor)
Organism: Homo sapiens
Source: CollecTRI2 (part 2 of 2)
Regulator class: DNA-binding transcription factor
Content: signed links from curated resources and from text mining of abstracts (ExTRI2); counts in brackets are statements of an increase or a decrease

Repressed targets, continued:
- AR (androgen receptor): ExTRI2, TRRUST, DoRothEA_A (1 up, 9 down); PMID 11299720, 9815658, 17496156, 18631392, 32913982, 29414825
- PRL (prolactin): ExTRI2 (2 up, 1 down); PMID 28977591, 32098869, 17127389
- MIR375 (microRNA 375): ExTRI2; PMID 33234729
- LRP6 (LDL receptor related protein 6): ExTRI2; PMID 26049137
- FASN (fatty acid synthase): ExTRI2, GEREDB (0 up, 2 down); PMID 17599043
- SNAI1 (snail family transcriptional repressor 1): ExTRI2 (2 up, 1 down); PMID 20023660, 21516490, 25025131
- COL2A1 (collagen type II alpha 1 chain): ExTRI2; PMID 12637574
- CYP19A1 (cytochrome P450 family 19 subfamily A member 1): ExTRI2, TRRUST, GEREDB (1 up, 9 down); PMID 12213901, 14580722, 24009315, 34665763
- GNAI1 (G protein subunit alpha i1): GEREDB; PMID 8530517
- VIM (vimentin): ExTRI2; PMID 12915483, 12119471
- PRM1 (protamine 1): ExTRI2; PMID 24747176, 19067769, 19747485
- BASP1 (brain abundant membrane attached signal protein 1): ExTRI2; PMID 31058089
- INSR (insulin receptor): ExTRI2; PMID 9441865
- MAP4 (microtubule associated protein 4): ExTRI2; PMID 8956998
- USP18 (ubiquitin specific peptidase 18): ExTRI2, NTNU Curated (0 up, 5 down); PMID 23291318
- HNF4A (hepatocyte nuclear factor 4 alpha): ExTRI2 (0 up, 2 down); PMID 12829997
- IGF1R (insulin like growth factor 1 receptor): ExTRI2, HTRI, TRRUST, TFactS, NTNU Curated, DoRothEA_A (6 up, 41 down); PMID 12444079, 10499530, 11001824, 15345673, 11896622, 9076342, 9040935, 22587803 and 18 more
- PTGS2 (prostaglandin-endoperoxide synthase 2): ExTRI2; PMID 28254151
- CD2AP (CD2 associated protein): ExTRI2; PMID 15509792
- ALDH1A3 (aldehyde dehydrogenase 1 family member A3): ExTRI2; PMID 28677722
- ALB (albumin): ExTRI2; PMID 16150922
- CCN2 (cellular communication network factor 2): ExTRI2, TRRUST, NTNU Curated, DoRothEA_A (0 up, 4 down); PMID 10973960, 15047749
- WNT5A (Wnt family member 5A): ExTRI2 (1 up, 1 down); PMID 31880532, 21663736
- CEACAM3 (CEA cell adhesion molecule 3): ExTRI2; PMID 15031530
- MYCN (MYCN proto-oncogene, bHLH transcription factor): ExTRI2, TRRUST, GEREDB, NTNU Curated, DoRothEA_A (0 up, 10 down); PMID 10470095
- CTNNB1 (catenin beta 1): ExTRI2 (4 up, 3 down); PMID 31561534, 18403409, 25331950, 25310451, 21663736, 14666652, 26278035, 31876779
- ADAMTS16 (ADAM metallopeptidase with thrombospondin type 1 motif 16): ExTRI2, NTNU Curated (3 up, 2 down); PMID 23661704
- SOX2 (SRY-box transcription factor 2): ExTRI2; PMID 32316697
- CCL5 (C-C motif chemokine ligand 5): ExTRI2; PMID 23900076
- FST (follistatin): ExTRI2; PMID 32301970
- HOXA10 (homeobox A10): ExTRI2, TRRUST (3 up, 1 down); PMID 23888944
- CR1 (complement C3b/C4b receptor 1 (Knops blood group)): ExTRI2; PMID 28024475
- LBX1 (ladybird homeobox 1): ExTRI2; PMID 15579438
- CIAO1 (cytosolic iron-sulfur assembly component 1): TRRUST, TFactS, DoRothEA_A (0 up, 2 down); PMID 9556563
- THBS1 (thrombospondin 1): ExTRI2, TRRUST, TFactS, NTNU Curated, DoRothEA_A (3 up, 7 down); PMID 15542786, 15618543, 10340386, 32463428
- MDK (midkine): ExTRI2; PMID 8950987
- BAK1 (BCL2 antagonist/killer 1): ExTRI2 (3 up, 3 down); PMID 16166292, 18644985, 16760668, 19050011, 24190574, 16518414
- CDK4 (cyclin dependent kinase 4): ExTRI2; PMID 7753836
- MMP9 (matrix metallopeptidase 9): ExTRI2 (1 up, 2 down); PMID 17579045, 24810959
- RARA (retinoic acid receptor alpha): ExTRI2 (0 up, 3 down); PMID 7700638
- PTTG1 (PTTG1 regulator of sister chromatid separation, securin): ExTRI2 (0 up, 2 down); PMID 25232865
- MDM2 (MDM2 proto-oncogene): ExTRI2, GEREDB (0 up, 2 down); PMID 10744705, 11852808
- FOXL2 (forkhead box L2): ExTRI2; PMID 28426816, 32301970
- IGF1 (insulin like growth factor 1): ExTRI2, TRRUST, NTNU Curated, DoRothEA_A (2 up, 4 down); PMID 9076342, 7791758, 8702614, 31602307, 32373525
- SFRP4 (secreted frizzled related protein 4): ExTRI2; PMID 15579438
- CXCL10 (C-X-C motif chemokine ligand 10): ExTRI2; PMID 23900076
- STAT5A (signal transducer and activator of transcription 5A): ExTRI2; PMID 23871158
- WNT2 (Wnt family member 2): ExTRI2; PMID 31880532
- UCP1 (uncoupling protein 1): ExTRI2 (1 up, 2 down); PMID 34846543, 35372335
- TGFB2 (transforming growth factor beta 2): ExTRI2, GOA (0 up, 3 down); PMID 23042785, 15579438
- NGFR (nerve growth factor receptor): ExTRI2; PMID 8954938
- FADD (Fas associated via death domain): ExTRI2; PMID 23142971
- NEDD4L (NEDD4 like E3 ubiquitin protein ligase): ExTRI2; PMID 37580757
- VCAN (versican): ExTRI2; PMID 15579438
- TMEM26 (transmembrane protein 26): ExTRI2; PMID 34846543
- MLH1 (mutL homolog 1): GOA; PMID 23042785
- UCA1 (urothelial cancer associated 1): ExTRI2 (0 up, 3 down); PMID 33514344
- PAX3 (paired box 3): ExTRI2; PMID 18666806
- NPHS2 (NPHS2 stomatin family member, podocin): ExTRI2; PMID 15509792
- SNAI2 (snail family transcriptional repressor 2): ExTRI2, TRRUST, NTNU Curated; PMID 17430890, 23469079
- STIM1 (stromal interaction molecule 1): ExTRI2, TRRUST, GEREDB (0 up, 3 down); PMID 20123987, 21622185, 26919241
- ZNF224 (zinc finger protein 224): ExTRI2 (0 up, 2 down); PMID 26320177
- VCAM1 (vascular cell adhesion molecule 1): ExTRI2; PMID 21516490
- SFRP1 (secreted frizzled related protein 1): ExTRI2; PMID 28315733
- ZYX (zyxin): ExTRI2, GEREDB (1 up, 1 down); PMID 17912546, 20066433
- EZH2 (enhancer of zeste 2 polycomb repressive complex 2 subunit): ExTRI2 (0 up, 4 down); PMID 26655220, 25331950, 28315733
- SIM1 (SIM bHLH transcription factor 1): GOA; PMID 23042785
- FN1 (fibronectin 1): ExTRI2; PMID 24265486
- FBN1 (fibrillin 1): ExTRI2; PMID 34692659
- PPARGC1A (PPARG coactivator 1 alpha): ExTRI2; PMID 34846543
- BMP2 (bone morphogenetic protein 2): ExTRI2; PMID 15579438
- CDC73 (cell division cycle 73): ExTRI2, TRRUST (0 up, 5 down); PMID 24257751
- MYB (MYB proto-oncogene, transcription factor): ExTRI2, HTRI, TRRUST, TFactS, GEREDB, NTNU Curated, DoRothEA_A (0 up, 8 down); PMID 7559553
- SRPK1 (SRSF protein kinase 1): ExTRI2, NTNU Curated (7 up, 5 down); PMID 22172722, 33017668, 30641926, 25375204
- ABCB1 (ATP binding cassette subfamily B member 1): ExTRI2, TRRUST, TFactS, DoRothEA_A (3 up, 4 down); PMID 10392899, 10860921, 14962262, 9719458, 20423567, 17768125, 11734301
- PKD1 (polycystin 1, transient receptor potential channel interacting): ExTRI2 (1 up, 1 down); PMID 32381729
- PDGFA (platelet derived growth factor subunit A): ExTRI2, HTRI, TRRUST, DoRothEA_A (4 up, 9 down); PMID 1429549, 7535092, 8415628, 22587803, 10586431, 7845666, 8486616, 9354795 and 8 more
- CYP2B6 (cytochrome P450 family 2 subfamily B member 6): NTNU Curated; PMID 12213901
- TERT (telomerase reverse transcriptase): ExTRI2, TRRUST, NTNU Curated, DoRothEA_A (2 up, 2 down); PMID 18754863, 20842112, 10601322, 35406427
- MIR193A (microRNA 193a): ExTRI2; PMID 32316697
- TBXA2R (thromboxane A2 receptor): ExTRI2, HTRI, TRRUST, DoRothEA_A (0 up, 3 down); PMID 19067769
- TFAP2A (transcription factor AP-2 alpha): ExTRI2; PMID 9858544
- CAT (catalase): ExTRI2, TFactS, GEREDB (0 up, 4 down); PMID 15548352, 11479230, 7720589
- IRF8 (interferon regulatory factor 8): ExTRI2, TRRUST (1 up, 7 down); PMID 20237505, 26563595, 29152069, 25387409
- TGFB1 (transforming growth factor beta 1): ExTRI2, CytReg (2 up, 11 down); PMID 8058069, 31621381, 10586431, 32349718
- CMIP (c-Maf inducing protein): ExTRI2 (0 up, 6 down); PMID 27650733
- LINC01194 (long independently transcribed non-coding RNA 1194): ExTRI2; PMID 7936634
- MYC (MYC proto-oncogene, bHLH transcription factor): ExTRI2, TRRUST, NTNU Curated, DoRothEA_A (2 up, 6 down); PMID 17634147, 15286719, 20842112, 7585606, 25613309, 24257751, 12802290, 19050011 and 4 more
- WT1 (WT1 transcription factor): HTRI, NTNU Curated; PMID 17634147
- CXXC5 (CXXC finger protein 5): ExTRI2, TRRUST (2 up, 1 down); PMID 20220130
- AMHR2 (anti-Mullerian hormone receptor type 2): ExTRI2 (1 up, 1 down); PMID 17420277
- WIF1 (Wnt inhibitory factor 1): ExTRI2; PMID 15579438
- PIK3AP1 (phosphoinositide-3-kinase adaptor protein 1): ExTRI2 (0 up, 3 down); PMID 34839795
- IGF2 (insulin like growth factor 2): ExTRI2, HTRI, TRRUST, TFactS, NTNU Curated, DoRothEA_A (5 up, 19 down); PMID 8634146, 1323141, 7535092, 10606246, 9927198, 7553624, 8566784, 8755514 and 12 more
- PRDM16 (PR/SET domain 16): ExTRI2; PMID 34846543
- FSHR (follicle stimulating hormone receptor): ExTRI2; PMID 24009315
- CDH1 (cadherin 1): ExTRI2, TRRUST, TFactS, NTNU Curated, DoRothEA_A (13 up, 14 down); PMID 23298185, 23945386, 10753894, 32892698, 20023660, 24009315, 21663736, 25025131 and 8 more
- CCN3 (cellular communication network factor 3): ExTRI2, TRRUST, TFactS, DoRothEA_A (1 up, 6 down); PMID 11502835, 20100814, 8622864, 8519812, 9626060, 9207876
- BAX (BCL2 associated X, apoptosis regulator): ExTRI2 (1 up, 2 down); PMID 25491731, 16760668, 18564415, 31880532
- SIM2 (SIM bHLH transcription factor 2): ExTRI2; PMID 15579438
- YY1 (YY1 transcription factor): ExTRI2; PMID 32316697
- XIAP (X-linked inhibitor of apoptosis): ExTRI2; PMID 29170254
- CCNE1 (cyclin E1): TRRUST, GEREDB (0 up, 2 down); PMID 11919196, 16698800

Targets with no sign in the literature, given a positive sign by the database's default rules (69):
- ABL1 (ABL proto-oncogene 1, non-receptor tyrosine kinase): ExTRI2; PMID 20428337
- ACTN1 (actinin alpha 1): ExTRI2; PMID 17167543, 20193655
- AIRE (autoimmune regulator): ExTRI2; PMID 25978041
- BCL2A1 (BCL2 related protein A1): ExTRI2; PMID 16484585, 16760668
- BLK (BLK proto-oncogene, Src family tyrosine kinase): ExTRI2; PMID 38177125
- CACNA2D1 (calcium voltage-gated channel auxiliary subunit alpha2delta 1): ExTRI2; PMID 37025896
- CD300LG (CD300 molecule like family member g): ExTRI2; PMID 33987034
- CD7 (CD7 molecule): ExTRI2; PMID 2464922
- CNOT9 (CCR4-NOT transcription complex subunit 9): GEREDB; PMID 9815658
- COL11A1 (collagen type XI alpha 1 chain): ExTRI2; PMID 33987034
- CTCF (CCCTC-binding factor): TRRUST; PMID 24534946
- CXCL8 (C-X-C motif chemokine ligand 8): ExTRI2; PMID 32152317
- CYP27B1 (cytochrome P450 family 27 subfamily B member 1): TFactS
- DLK1 (delta like non-canonical Notch ligand 1): ExTRI2; PMID 15677533
- DMTF1 (cyclin D binding myb like transcription factor 1): ExTRI2; PMID 17972942
- EGF (epidermal growth factor): ExTRI2; PMID 17430890, 10490105
- EREG (epiregulin): ExTRI2, TRRUST; PMID 17430890
- FGF5 (fibroblast growth factor 5): ExTRI2; PMID 33987034
- FGFR4 (fibroblast growth factor receptor 4): ExTRI2; PMID 32703985
- FYN (FYN proto-oncogene, Src family tyrosine kinase): ExTRI2; PMID 37025896
- GATA2 (GATA binding protein 2): ExTRI2; PMID 31142324
- GATA4 (GATA binding protein 4): ExTRI2; PMID 18391535
- GFAP (glial fibrillary acidic protein): ExTRI2; PMID 33987034
- GJA1 (gap junction protein alpha 1): ExTRI2; PMID 31797736
- GLI1 (GLI family zinc finger 1): ExTRI2; PMID 24135228
- GLYAT (glycine-N-acyltransferase): TFactS
- GSTO2 (glutathione S-transferase omega 2): ExTRI2; PMID 37025896
- HOXA7 (homeobox A7): ExTRI2; PMID 10469569
- HSD17B1 (hydroxysteroid 17-beta dehydrogenase 1): ExTRI2; PMID 25336526
- HSD17B3 (hydroxysteroid 17-beta dehydrogenase 3): ExTRI2; PMID 25336526
- HSD3B1 (hydroxy-delta-5-steroid dehydrogenase, 3 beta- and steroid delta-isomerase 1): ExTRI2; PMID 25336526
- IFNG (interferon gamma): ExTRI2; PMID 20651376
- IGF2R (insulin like growth factor 2 receptor): ExTRI2; PMID 9828831
- IGFL2 (IGF like family member 2): ExTRI2; PMID 33987034
- ITGB1 (integrin subunit beta 1): ExTRI2; PMID 31797736
- JUNB (JunB proto-oncogene, AP-1 transcription factor subunit): ExTRI2, TRRUST; PMID 17430890
- KLK3 (kallikrein related peptidase 3): ExTRI2, TRRUST; PMID 18631392
- KRAS (KRas proto-oncogene, GTPase): ExTRI2; PMID 20972333
- LAS1L (LAS1 like ribosome biogenesis factor): ExTRI2; PMID 35814393
- MIP (major intrinsic protein of lens fiber): TFactS
- MIR186 (microRNA 186): ExTRI2; PMID 35959150
- MLF1 (myeloid leukemia factor 1): ExTRI2; PMID 22587803
- MTAP (methylthioadenosine phosphorylase): ExTRI2; PMID 22394205
- MUC16 (mucin 16, cell surface associated): ExTRI2; PMID 18391535
- NUP210 (nucleoporin 210): ExTRI2; PMID 15613247
- NXPH3 (neurexophilin 3): ExTRI2; PMID 30379099
- PDE4B (phosphodiesterase 4B): ExTRI2; PMID 18564415
- PECAM1 (platelet and endothelial cell adhesion molecule 1): ExTRI2; PMID 25510679
- PHGDH (phosphoglycerate dehydrogenase): ExTRI2; PMID 37025896
- PSPH (phosphoserine phosphatase): ExTRI2; PMID 37025896
- PTH (parathyroid hormone): ExTRI2; PMID 9509445
- PTPRO (protein tyrosine phosphatase receptor type O): ExTRI2; PMID 12119471, 30379099
- RET (ret proto-oncogene): ExTRI2; PMID 32715478
- RXRA (retinoid X receptor alpha): ExTRI2; PMID 21343363
- SALL2 (spalt like transcription factor 2): ExTRI2; PMID 24040083
- SDC4 (syndecan 4): ExTRI2; PMID 28116121
- SIK1 (salt inducible kinase 1): ExTRI2; PMID 35443736
- SLC25A21 (solute carrier family 25 member 21): TFactS
- SLC6A6 (solute carrier family 6 member 6): TFactS, GEREDB; PMID 11140355
- TCF21 (transcription factor 21): ExTRI2; PMID 24135228
- TERF2 (telomeric repeat binding factor 2): ExTRI2; PMID 25437559
- TP63 (tumor protein p63): ExTRI2; PMID 25929687
- TRPV6 (transient receptor potential cation channel subfamily V member 6): TFactS
- TWIST1 (twist family bHLH transcription factor 1): ExTRI2; PMID 19530245
- TXNIP (thioredoxin interacting protein): ExTRI2; PMID 35915803
- U2AF2 (U2 small nuclear RNA auxiliary factor 2): TRRUST; PMID 9784496
- VEGFB (vascular endothelial growth factor B): TRRUST; PMID 17127464
- WT1-AS (WT1 antisense RNA): ExTRI2; PMID 8290269
- WTAP (WT1 associated protein): TRRUST, DoRothEA_A; PMID 17095724
